The Modifier of Hyperactive ACD6 (MHA1) Family (TC 8.A.234)
===========================================================

Transporter Classification Database family. Class 8: Accessory Factors Involved in Transport; subclass 8.A: Auxiliary transport proteins.

The Modifier of Hyperactive ACD6 (MHA1) Family The ACD6.1 or MHA1 proteins are small proteins that modulate ion-channel-like ACD6 (TC# 9.A.43.1.14) to regulate immunity in Arabidopsis thaliana. Two loci, MODULATOR OF HYPERACTIVE ACD6.1 (MHA1) and its paralog MHA1-LIKE (MHA1L), that code for approximately 7 kDa proteins, differentially interact with specific ACD6 variants. MHA1L enhances the accumulation of an ACD6 complex, thereby increasing the activity of the ACD6 standard allele for regulating plant growth and defenses. The intracellular ankyrin repeats of ACD6 are structurally similar to those found in mammalian ion channels. Several lines of evidence link increased ACD6 activity to enhanced calcium influx, with MHA1L is a direct regulator of ACD6, indicating that peptide-regulated ion channels are not restricted to animals (Chen et al. 2023).